choline biosynthesis I

Source: MetaCyc pathway diagram

Identifier: PWY-3385

Processes:
1. ser + H+ => ethanolamine + CO2
   catalysed by: serine decarboxylase
2. ethanolamine + ATP => H+ + ADP + O-phosphoethanolamine
   catalysed by: EKI 1 [cytoplasm]; ethanolamine kinase (needs or is activated by EGTA) (inhibited by o-phenanthroline, Ca2+); ethanolamine kinase; ethanolamine kinase (inhibited by iodoacetamide, EDTA, N-ethylmaleimide)
3. O-phosphoethanolamine + SAM => H+ + SAH + N-methylethanolamine phosphate
   catalysed by: phosphoethanolamine N-methyltransferase; P-EAMT
4. SAM + N-methylethanolamine phosphate => SAH + H+ + N-dimethylethanolamine phosphate
   catalysed by: P-EAMT; phosphoethanolamine N-methyltransferase
5. N-dimethylethanolamine phosphate + SAM => phosphocholine + SAH + H+
   catalysed by: P-EAMT; phosphoethanolamine N-methyltransferase
6. phosphocholine + H2O => phosphate + choline
   catalysed by: phosphocholine phosphatase; PhoA; phosphoethanolamine/phosphocholine phosphatase
